Dactinomycin
Cricetulus griseus, Comparative Toxicogenomics Database, MeSH D003609

Dactinomycin results in increased cleavage of protein:
- PARP1, PRKCD (PMID 14640974)

Interactions in context:
- ABCB1A protein results in decreased susceptibility to Dactinomycin (PMID 7907587)
- Mitotane inhibits the reaction [ABCB1A protein results in decreased susceptibility to Dactinomycin] (PMID 7907587)
- 2-(4-morpholinyl)-8-phenyl-4H-1-benzopyran-4-one inhibits the reaction [Dactinomycin results in increased phosphorylation of and results in increased activity of AKT1 protein] (PMID 14640974)
- Dactinomycin results in increased phosphorylation of and results in increased activity of AKT1 protein (PMID 14640974)
- benzyloxycarbonyl-valyl-alanyl-aspartyl-fluoromethane inhibits the reaction [Dactinomycin results in increased cleavage of and results in increased activity of CASP3 protein] (PMID 14640974)
- Dactinomycin results in increased cleavage of and results in increased activity of CASP3 protein (PMID 14640974)
- Dactinomycin results in increased phosphorylation of and results in increased activity of MAPK1 protein (PMID 14640974)
- U 0126 inhibits the reaction [Dactinomycin results in increased phosphorylation of and results in increased activity of MAPK1 protein] (PMID 14640974)
- Dactinomycin results in increased phosphorylation of and results in increased activity of MAPK3 protein (PMID 14640974)
- U 0126 inhibits the reaction [Dactinomycin results in increased phosphorylation of and results in increased activity of MAPK3 protein] (PMID 14640974)
- 2-(4-morpholinyl)-8-phenyl-4H-1-benzopyran-4-one inhibits the reaction [Dactinomycin results in increased cleavage of PARP1 protein] (PMID 14640974)
- benzyloxycarbonyl-valyl-alanyl-aspartyl-fluoromethane inhibits the reaction [Dactinomycin results in increased cleavage of PARP1 protein] (PMID 14640974)
- 2-(4-morpholinyl)-8-phenyl-4H-1-benzopyran-4-one inhibits the reaction [Dactinomycin results in increased cleavage of PRKCD protein] (PMID 14640974)
- benzyloxycarbonyl-valyl-alanyl-aspartyl-fluoromethane inhibits the reaction [Dactinomycin results in increased cleavage of PRKCD protein] (PMID 14640974)
- 2-(4-morpholinyl)-8-phenyl-4H-1-benzopyran-4-one inhibits the reaction [Dactinomycin results in increased phosphorylation of and results in increased activity of RPS6KB1 protein] (PMID 14640974)
- Dactinomycin results in increased phosphorylation of and results in increased activity of RPS6KB1 protein (PMID 14640974)
